MNXR179966: diphosphate:D-fructose-6-phosphate 1-phosphotransferase

Reaction: beta-D-fructose 6-phosphate + diphosphate = beta-D-fructose 1,6-bisphosphate + ADP + phosphate
Not balanced or not checked.
Compounds:
- beta-D-fructose 6-phosphate (MNXM1107898; chebi:57634), C6H11O9P, charge -2, SMILES O=P([O-])([O-])OC[C@H]1O[C@](O)(CO)[C@@H](O)[C@@H]1O
- diphosphate (MNXM11; chebi:33019), HO7P2, charge -3, SMILES [H]OP(=O)([O-])OP(=O)([O-])[O-]
- beta-D-fructose 1,6-bisphosphate (MNXM1364229; chebi:32966), C6H10O12P2, charge -4, SMILES O=P([O-])([O-])OC[C@H]1O[C@](O)(COP(=O)([O-])[O-])[C@@H](O)[C@@H]1O
- ADP (MNXM40333; chebi:456216), C10H12N5O10P2, charge -3, SMILES NC1=NC=NC2=C1N=CN2[C@@H]1O[C@H](COP(=O)([O-])OP(=O)([O-])[O-])[C@@H](O)[C@H]1O
- phosphate (MNXM9; chebi:43474), HO4P, charge -2, SMILES [H]OP(=O)([O-])[O-]
EC numbers: 2.7.1.90 (diphosphate--fructose-6-phosphate 1-phosphotransferase)

The same reaction in each source database:
- ModelSEED rxn31651 (diphosphate:D-fructose-6-phosphate 1-phosphotransferase; R00764_c): PPi + D-fructose-6-phosphate = ADP + Phosphate + D-fructose-1,6-bisphosphate
